The SphH Hemolysin (SphH) Family (TC 1.C.67)

Transporter Classification Database family. Class 1: Channels/Pores; subclass 1.C: Pore-Forming Toxins (Proteins and Peptides). 3 transport systems.

1.C.67.1.1  The pore-forming hemolysin, SphHBacteriaSphH of Leptospira interrogans (AAB68647)
Substrates: molecule
Protein: O34095 - SphH - Leptospira interrogans serovar lai - 1 TMS - Cell membrane / Multi-pass membrane protein
PMIDs: 10974532
Pfam: PF03372

1.C.67.1.2  Uncharacterized protein of 380 aas homologous to pyrophosphatases such as sphingomyelinases.
Example: UP of Entamoeba histolytica [Amoebozoa]
Protein: C4M9N5 - Putative uncharacterized protein - Entamoeba histolytica - 1 TMS

1.C.67.1.3  Phospholipase C, Hlb, of 330 aas. Bacterial hemolysins are exotoxins that attack blood cell membranes and cause cell rupture. Beta-hemolysin is a phospholipase C with specific activity toward sphingomyelins. It has a high specificity for sphingomyelin, hydrolyzes lysophosphatidylcholine at a much lower rate, but has no activity towards phosphatidylcholine, phosphatidylethanolamine, or phosphatidylserine. S. aureus β-hemolysin impairs oxygen transport without causing hemolysis. A novel role for Hlb as a sphingomyelinase in impairing RBC function under non-lytic conditions, sheds light on the mechanism behind hypoxia associated with S. aureus infection (Li et al. 2025).
Example: Hlb of Staphylococcus aureus
Substrates: sphingomyelin d18:1
Protein: hlb (Q2FWP1) - Phospholipase C - Staphylococcus aureus (strain NCTC 8325 / PS 47) - Secreted